Caption: Metabolic pathways of ceramide synthesis. Ceramide can be generated by 3 pathways: de novo synthesis initiated by the condensation of palmitoyl-CoA and serine to form 3-ketosphinganine; hydrolysis of sphingomyelin; or breakdown of complex sphingolipids via a series of reactions referred to as the salvage pathway. Complex sphingolipids have various acyl chain lengths varying in carbon length and degree of saturation. For simplicity, only C16:0-linked sphingolipids and glycosphingolipids are illustrated. Monohexosylceramides consist of a single sugar residue, either glucose or galactose (galactosylceramide is not shown).
Paper: Plasma ceramides are elevated in overweight Holstein dairy cows experiencing greater lipolysis and insulin resistance during the transition from late pregnancy to early lactation. J. E. Rico, et al. J Dairy Sci. 2015 Nov;98(11):7757-7770. PMC6075710, F1
Pathway figure: Metabolic pathways of ceramide synthesis
